One subsystem of Torres2019 - Contextualized P. pastoris GSMM under glucose growth and various oxygenation levels (BioModels MODEL1910040001), a genome-scale metabolic model of Komagataella pastoris: 20 reactions and 127 genes.

1. NADH dehydrogenase, mitochondrial, EC 1.6.5.3
   5 H+ [mitochondria] + NADH [mitochondria] + Ubiquinone-6 [mitochondria] => NAD+ [mitochondria] + Ubiquinol-6 [mitochondria] + 4 H+ [mitochondrial intermembrane space]
   Genes: COBRAProtein17 [PAS_chr2-1_0456] and COBRAProtein26 [PAS_chr3_0808] and COBRAProtein31 [PAS_chr4_0120] and COBRAProtein21 [PAS_chr2-2_0366] and COBRAProtein20 [PAS_chr2-2_0235] and COBRAProtein24 [PAS_chr3_0585] and COBRAProtein25 [PAS_chr3_0619] and COBRAProtein22 [PAS_chr2-2_0462] and COBRAProtein16 [PAS_chr2-1_0359] and COBRAProtein15 [PAS_chr1-4_0575] and COBRAProtein14 [PAS_chr1-4_0371] and COBRAProtein36 [PAS_chr4_0535] and COBRAProtein35 [PAS_chr4_0355] and COBRAProtein29 [PAS_chr3_1188] and COBRAProtein32 [PAS_chr4_0142] and COBRAProtein12 [PAS_chr1-4_0039] and COBRAProtein11 [PAS_chr1-3_0210] and COBRAProtein19 [PAS_chr2-2_0169] and COBRAProtein18 [PAS_chr2-2_0035] and COBRAProtein9 [PAS_chr1-1_0172] and COBRAProtein37 [PAS_chr4_0960] and COBRAProtein10 [PAS_chr1-3_0117] and COBRAProtein8 [PAS_chr1-1_0124] and COBRAProtein13 [PAS_chr1-4_0274] and COBRAProtein33 [PAS_chr4_0245] and COBRAProtein23 [PAS_chr3_0104] and COBRAProtein27 [PAS_chr3_0907] and COBRAProtein28 [PAS_chr3_0911] and COBRAProtein34 [PAS_chr4_0283] and COBRAProtein30 [PAS_chr3_1199]

2. ATP synthase, Golgi Apparatus, EC 3.6.3.14
   3 H+ [cytosol] + ADP [Golgi Apparatus] + Phosphate [Golgi Apparatus] => ATP [Golgi Apparatus] + H2O [Golgi Apparatus] + 2 H+ [Golgi Apparatus]
   Genes: COBRAProtein156 [PAS_chr3_0704] and COBRAProtein161 [PAS_chr4_0990] and COBRAProtein150 [PAS_chr1-1_0195] and COBRAProtein158 [PAS_chr3_1236] and COBRAProtein154 [PAS_chr2-1_0687] and COBRAProtein149 [PAS_c131_0021] and COBRAProtein157 [PAS_chr3_1040] and COBRAProtein152 [PAS_chr1-3_0066] and COBRAProtein155 [PAS_chr2-2_0227] and COBRAProtein159 [PAS_chr4_0255] and COBRAProtein160 [PAS_chr4_0674] and COBRAProtein151 [PAS_chr1-1_0309] and COBRAProtein153 [PAS_chr2-1_0246]

3. NADH dehydrogenase, cytosolic/mitochondrial, EC 1.6.99.3
   H+ [cytosol] + NADH [cytosol] + Ubiquinone-6 [mitochondria] => NAD+ [cytosol] + Ubiquinol-6 [mitochondria]
   Genes: COBRAProtein231 [PAS_chr1-4_0299]

4. NADH dehydrogenase, mitochondrial, EC 1.6.99.3
   H+ + NADH + Ubiquinone-6 => NAD+ + Ubiquinol-6  (mitochondria)
   Genes: COBRAProtein231 [PAS_chr1-4_0299] or COBRAProtein232 [PAS_chr3_1119]

5. ATPase, EC 3.6.1.15, 3.6.1.3, 3.6.1.5
   H2O + ATP => H+ + Phosphate + ADP  (cytosol)
   Genes: COBRAProtein450 [PAS_chr3_0342] or COBRAProtein441 [PAS_chr1-3_0195] or COBRAProtein148 [PAS_chr1-1_0002] or COBRAProtein435 [PAS_chr1-1_0054] or COBRAProtein436 [PAS_chr1-1_0079] or COBRAProtein437 [PAS_chr1-1_0114] or COBRAProtein438 [PAS_chr1-1_0117] or COBRAProtein439 [PAS_chr1-1_0299] or COBRAProtein440 [PAS_chr1-1_0428] or COBRAProtein442 [PAS_chr1-4_0233] or COBRAProtein443 [PAS_chr1-4_0519] or COBRAProtein444 [PAS_chr2-1_0011] or COBRAProtein448 [PAS_chr2-1_0807] or COBRAProtein445 [PAS_chr2-1_0057] or COBRAProtein449 [PAS_chr2-1_0813] or COBRAProtein446 [PAS_chr2-1_0710] or COBRAProtein447 [PAS_chr2-1_0756] or COBRAProtein450 [PAS_chr3_0342] or COBRAProtein451 [PAS_chr3_0731] or COBRAProtein452 [PAS_chr3_0881] or COBRAProtein453 [PAS_chr3_0918] or COBRAProtein454 [PAS_chr3_1006] or COBRAProtein455 [PAS_chr3_1091] or (COBRAProtein462 [PAS_chr4_0736] and COBRAProtein460 [PAS_chr4_0731] and COBRAProtein456 [PAS_chr4_0226] and COBRAProtein457 [PAS_chr4_0300] and COBRAProtein458 [PAS_chr4_0387]) or (COBRAProtein459 [PAS_chr4_0419] and COBRAProtein461 [PAS_chr4_0732])

6. ATPase
   ATP + H2O => ADP + Phosphate + H+  (endoplasmic Reticulum)
   Genes: COBRAProtein464 [PAS_chr2-1_0140] or COBRAProtein465 [PAS_chr3_0230] or COBRAProtein466 [PAS_chr3_0368] or COBRAProtein463 [PAS_FragD_0026]

7. ATPase
   ATP + H2O => ADP + Phosphate + H+  (Golgi Apparatus)
   Genes: COBRAProtein467 [PAS_chr1-4_0325] or COBRAProtein468 [PAS_chr4_0662]

8. ATPase
   H2O + ATP => H+ + Phosphate + ADP  (mitochondria)
   Genes: COBRAProtein469 [PAS_chr3_0365] or COBRAProtein470 [PAS_chr3_0402]

9. Alternative oxidase, EC 1.10.3.11
   0.5 Oxygen + Ubiquinol-6 => H2O + Ubiquinone-6  (mitochondria)
   Genes: COBRAProtein567 [PAS_chr3_0408]

10. NAD(P)H-flavin oxidoreductase, EC 1.5.1.29
   H+ + NADPH + FMN => NADP + Reduced FMN  (cytosol)
   Genes: COBRAProtein577 [PAS_chr3_0377] or COBRAProtein576 [PAS_chr1-4_0139]

11. ATP synthase, mitochondrial, EC 3.6.3.14
   Phosphate [mitochondria] + ADP [mitochondria] + 4 H+ [mitochondrial intermembrane space] => H2O [mitochondria] + 3 H+ [mitochondria] + ATP [mitochondria]
   Genes: COBRAProtein704 [PAS_chr3_0576] and COBRAProtein703 [PAS_chr3_0460] and COBRAProtein697 [PAS_chr1-4_0465] and COBRAProtein705 [PAS_chr3_0819] and COBRAProtein701 [PAS_chr2-2_0165] and COBRAProtein694 [PAS_chr1-1_0315] and COBRAProtein693 [PAS_chr1-1_0191] and COBRAProtein696 [PAS_chr1-4_0445] and COBRAProtein699 [PAS_chr2-1_0751] and COBRAProtein702 [PAS_chr3_0059] and COBRAProtein706 [PAS_chr4_0892] and COBRAProtein700 [PAS_chr2-2_0119] and COBRAProtein695 [PAS_chr1-1_0484] and COBRAProtein696 [PAS_chr1-4_0445] and COBRAProtein698 [PAS_chr2-1_0612]

12. ATP synthase, vacuole, EC 3.6.3.14
   3 H+ [cytosol] + Phosphate [vacuole] + ADP [vacuole] => H2O [vacuole] + 2 H+ [vacuole] + ATP [vacuole]
   Genes: COBRAProtein707 [PAS_chr3_1093] and COBRAProtein156 [PAS_chr3_0704] and COBRAProtein161 [PAS_chr4_0990] and COBRAProtein150 [PAS_chr1-1_0195] and COBRAProtein158 [PAS_chr3_1236] and COBRAProtein149 [PAS_c131_0021] and COBRAProtein154 [PAS_chr2-1_0687] and COBRAProtein157 [PAS_chr3_1040] and COBRAProtein155 [PAS_chr2-2_0227] and COBRAProtein159 [PAS_chr4_0255] and COBRAProtein151 [PAS_chr1-1_0309] and COBRAProtein160 [PAS_chr4_0674] and COBRAProtein153 [PAS_chr2-1_0246] and COBRAProtein152 [PAS_chr1-3_0066]

13. inorganic diphosphatase, EC 3.6.1.1
   H2O + Diphosphate => H+ + 2 Phosphate  (cytosol)
   Genes: COBRAProtein896 [PAS_chr1-3_0028] or COBRAProtein897 [PAS_chr1-3_0070] or COBRAProtein65 [PAS_chr2-1_0101]

14. inorganic diphosphatase, EC 3.6.1.1
   H2O + Diphosphate => H+ + 2 Phosphate  (mitochondria)
   Genes: COBRAProtein897 [PAS_chr1-3_0070]

15. succinate dehydrogenase, EC 1.3.99.1
   Succinate + FAD <=> Fumarate + FADH2  (mitochondria)
   Genes: COBRAProtein183 [PAS_chr3_0225]

16. succinate dehydrogenase (ubiquinone-6), mitochondrial, EC 1.3.5.1
   Ubiquinone-6 + FADH2 => Ubiquinol-6 + FAD  (mitochondria)
   Genes: COBRAProtein259 [PAS_chr3_1111] and COBRAProtein258 [PAS_chr2-2_0283] and COBRAProtein260 [PAS_chr4_0733] and COBRAProtein257 [PAS_chr1-4_0487] and COBRAProtein940 [PAS_chr3_0424]

17. NADPH dehydrogenase, cytosolic/mitochondrial, EC 1.6.99.3
   H+ [cytosol] + NADPH [cytosol] + Ubiquinone-6 [mitochondria] => NADP [cytosol] + Ubiquinol-6 [mitochondria]
   Genes: COBRAProtein231 [PAS_chr1-4_0299]

18. ubiquinol-6 cytochrome c reductase, EC 1.10.2.2
   2 H+ [mitochondria] + 2 Ferricytochrome c [mitochondria] + Ubiquinol-6 [mitochondria] => 2 Ferrocytochrome C [mitochondria] + Ubiquinone-6 [mitochondria] + 4 H+ [mitochondrial intermembrane space]
   Genes: COBRAProtein94 [PAS_chr2-1_0850] and COBRAProtein92 [PAS_chr1-1_0322] and COBRAProtein92 [PAS_chr1-1_0322] and COBRAProtein93 [PAS_chr1-4_0313] and COBRAProtein95 [PAS_chr4_0018]

19. Cytochrome c peroxidase, mitochondrial, EC 1.11.1.5
   2 H+ + H2O2 + 2 Ferrocytochrome C => 2 H2O + 2 Ferricytochrome c  (mitochondria)
   Genes: COBRAProtein978 [PAS_chr2-2_0127] or COBRAProtein977 [PAS_chr2-1_0115] or COBRAProtein95 [PAS_chr4_0018]

20. cytochrome c oxidase, mitochondrial, EC 1.9.3.1
   8 H+ [mitochondria] + 4 Ferrocytochrome C [mitochondria] + Oxygen [mitochondria] => 2 H2O [mitochondria] + 4 Ferricytochrome c [mitochondria] + 4 H+ [mitochondrial intermembrane space]
   Genes: COBRAProtein987 [PAS_chr3_0824] and COBRAProtein985 [PAS_chr3_0615] and COBRAProtein981 [PAS_chr2-1_0363] and COBRAProtein988 [PAS_chr4_0422] and COBRAProtein983 [PAS_chr2-2_0266] and COBRAProtein977 [PAS_chr2-1_0115] and COBRAProtein979 [PAS_chr2-1_0226] and COBRAProtein980 [PAS_chr2-1_0344] and COBRAProtein982 [PAS_chr2-2_0092] and COBRAProtein984 [PAS_chr3_0428] and COBRAProtein986 [PAS_chr3_0745] and COBRAProtein299 [PAS_chr4_0449] and COBRAProtein989 [PAS_chr4_0744] and COBRAProtein95 [PAS_chr4_0018]

Genes: COBRAProtein17, COBRAProtein26, COBRAProtein31, COBRAProtein21, COBRAProtein20, COBRAProtein24, COBRAProtein25, COBRAProtein22, COBRAProtein16, COBRAProtein15, COBRAProtein14, COBRAProtein36, COBRAProtein35, COBRAProtein29, COBRAProtein32, COBRAProtein12, COBRAProtein11, COBRAProtein19, COBRAProtein18, COBRAProtein9, COBRAProtein37, COBRAProtein10, COBRAProtein8, COBRAProtein13, COBRAProtein33, COBRAProtein23, COBRAProtein27, COBRAProtein28, COBRAProtein34, COBRAProtein30, COBRAProtein94, COBRAProtein92, COBRAProtein93, COBRAProtein95, COBRAProtein156, COBRAProtein161, COBRAProtein150, COBRAProtein158, COBRAProtein154, COBRAProtein149, COBRAProtein157, COBRAProtein152, COBRAProtein155, COBRAProtein159, COBRAProtein160, COBRAProtein151, COBRAProtein153, COBRAProtein231, COBRAProtein232, COBRAProtein450, COBRAProtein441, COBRAProtein148, COBRAProtein435, COBRAProtein436, COBRAProtein437, COBRAProtein438, COBRAProtein439, COBRAProtein440, COBRAProtein442, COBRAProtein443, COBRAProtein444, COBRAProtein448, COBRAProtein445, COBRAProtein449, COBRAProtein446, COBRAProtein447, COBRAProtein451, COBRAProtein452, COBRAProtein453, COBRAProtein454, COBRAProtein455, COBRAProtein462, COBRAProtein460, COBRAProtein456, COBRAProtein457, COBRAProtein458, COBRAProtein459, COBRAProtein461, COBRAProtein464, COBRAProtein465, COBRAProtein466, COBRAProtein463, COBRAProtein467, COBRAProtein468, COBRAProtein469, COBRAProtein470, COBRAProtein567, COBRAProtein577, COBRAProtein576, COBRAProtein704, COBRAProtein703, COBRAProtein697, COBRAProtein705, COBRAProtein701, COBRAProtein694, COBRAProtein693, COBRAProtein696, COBRAProtein699, COBRAProtein702, COBRAProtein706, COBRAProtein700, COBRAProtein695, COBRAProtein698, COBRAProtein707, COBRAProtein896, COBRAProtein897, COBRAProtein65, COBRAProtein183, COBRAProtein259, COBRAProtein258, COBRAProtein260, COBRAProtein257, COBRAProtein940, COBRAProtein978, COBRAProtein977, COBRAProtein987, COBRAProtein985, COBRAProtein981, COBRAProtein988, COBRAProtein983, COBRAProtein979, COBRAProtein980, COBRAProtein982, COBRAProtein984, COBRAProtein986, COBRAProtein299, COBRAProtein989

Subsystem: Oxidative Phosphorylation